1-O-(alk-1-enyl)-glycero-3-phosphate

SwissLipids class SLM:000001142.
Abbreviation: LPA(P-)
Synonyms: Lysophosphatidate (P-)
Parent class: Monoalkylglycero-3-phosphate
Formula: C5H8O6PR
SMILES: OC(COC=C[*])COP([O-])([O-])=O
ChEBI: CHEBI:78174
Subclasses: 1-O-(1Z-alkenyl)-sn-glycero-3-phosphate
Lipid structures in the class: 16